HXT16 (SGD:S000003919)
Organism: Saccharomyces cerevisiae S288C
Type: Gene Ontology causal activity model

Annotated activities:
- HXT16 has D-glucose transmembrane transporter activity [mutant phenotype: PMID 10618490]
- HXT16 has fructose transmembrane transporter activity [mutant phenotype: PMID 10618490]
- HXT16 has mannose transmembrane transporter activity [mutant phenotype: PMID 10618490]
- HXT16 acts in sorbitol transmembrane transport [genetic interaction: PMID 26996892]
- HXT16 acts in hexose transmembrane transport [mutant phenotype: PMID 10618490]
- HXT16 acts in mannitol transmembrane transport [genetic interaction: PMID 26996892]
Other statements:
- HXT16 (located in cell periphery) [high throughput direct assay: PMID 26928762]